Reaction: a fatty acyl-[ACP] + a lyso-ornithine lipid = holo-[ACP] + an N(2)-[(3R)-3-(acyloxy)acyl]-L-ornithine lipid
Not balanced or not checked.
Compounds:
- a fatty acyl-[ACP] (MNXM1090837; rheaG:14125)
- a lyso-ornithine lipid (MNXM742211; chebi:138482), C8H15N2O4*, charge 0, SMILES [*][C@@H](O)CC(=O)N[C@@H](CCC[NH3+])C(=O)[O-]
- holo-[ACP] (MNXM1091285; rheaG:9685)
- an N(2)-[(3R)-3-(acyloxy)acyl]-L-ornithine lipid (MNXM742382; chebi:140663), C9H14N2O5*2, charge 0, SMILES [*]C(=O)O[C@H]([*])CC(=O)N[C@@H](CCC[NH3+])C(=O)[O-]

The same reaction in each source database:
- Rhea: a lyso-ornithine lipid + a fatty acyl-[ACP] = an N(2)-[(3R)-3-(acyloxy)acyl]-L-ornithine lipid + holo-[ACP]

Names: lyso-ornithine lipid O-acyltransferase
EC numbers: 2.3.1.270 (lyso-ornithine lipid O-acyltransferase)
Source identifiers: Rhea 55760
MetaNetX MNXR170573
